We have two genes. One apparently is

Pyrroline-5-carboxylate reductase (EC 1.5.1.2)

while the other is of unknown function. The hypothetical protein clusters often enough to
support the argument that it is probably related to proline metabolism.

These are the curators' notes on the SEED subsystem A Hypothetical Protein Related to Proline Metabolism.